Organism: Staphylococcus saprophyticus subsp. saprophyticus ATCC 15305
Source: RegPrecise 3
Regulator type: RNA regulatory element
Size: 3 genes in 1 operons
Method: comparative genomics reconstruction; positions are relative to the first gene's start codon

Regulated operons:
- rplU-ysxB-rpmA. Element: GCTACATACAACCGC... at -86 (score 52.6). Genes: rplU (SSP1112): LSU ribosomal protein L21p; ysxB (SSP1113): FIG139598: Potential ribosomal protein; rpmA (SSP1114): LSU ribosomal protein L27p.

Regulon: L21_leader regulon
Biological process: Ribosome biogenesis
Regulator family: RF00559
Regulog: L21_leader - Staphylococcaceae
